ERN1
Type: protein
Organism: Homo sapiens
Identifier: O75460
Protein name: Serine/threonine-protein kinase/endoribonuclease IRE1

Curated causal relations that act on it:
- ER stress (stimulus) up-regulates ERN1 (indirect).
  Evidence (PMID 18065414; Homo sapiens): Our findings suggest that MTHFR is up-regulated by ER stress and that this effect is mediated by IRE1 and c-Jun.
- Unfolded_Proteins (stimulus) up-regulates ERN1 (indirect).
  Evidence (PMID 31226023; Homo sapiens): Besides being activated like PERK via dissociation of GRP78, IRE1 is also activated by direct binding of the unfolded protein to its N-terminal luminal domain
- DAB2IP (Disabled homolog 2-interacting protein) up-regulates the activity of ERN1 by binding.
  Evidence (PMID 27858941; Homo sapiens, endothelial cell): DAB2IP binds IRE1α, and was shown to be required for activation of this signaling cascade in endothelial cells. IRE1α can trigger pro-apoptotic JNK signaling through recruitment of the TRAF2–ASK1 complex. DAB2IP facilitates IRE1α activation, and participates in a signaling complex required to induce TRAF2-dependent ASK1 activation and JNK phosphorylation.
- SOD1 (Superoxide dismutase [Cu-Zn]) up-regulates the activity of ERN1 by binding.
  Evidence (PMID 18519638; Mus musculus, NSC-34 cell; P00441:p.Gly94Ala (mutation causing interaction); P00441:p.Gly86Arg (mutation causing interaction); P00441:p.Ala5Val (mutation causing interaction)): SOD1mut-induced ER stress  we first examined whether SOD1mut induces ER stress in NSC34 motor neurons, as assessed by band-shift analyses of the ER transmembrane kinase receptors IRE1 and PERK. Adenovirus (Ad)-mediated expression of ALS-linked SOD1mut (SOD1G93A) was detectable within 48 h of infection (Supplemental Fig. S1A). SOD1mut (SOD1A4V, SOD1G85R, and SOD1G93A) but not wild-type SOD1 (SOD1wt) activated IRE1 and PERK
- PPM1L (Protein phosphatase 1L) up-regulates the activity of ERN1 by dephosphorylation.
  Evidence (PMID 24327956; Homo sapiens): Overall, our study establishes that PP2Ce mediated IRE1 regulation in ER stress signaling is a potentially important molecular basis for its genetic contribution to metabolic syndrome.Lin et al. [36] have reported that different durations and composition of ER stress signaling pathways can dictate cell fate and the balance between survival and death. Recombinant wildtype PP2Ce, but not a phosphatase-dead mutant (PP2Ce-D302A), effectively dephosphorylated the phosphor-Ser724 site of IRE1α protein (p-IRE1α) (A).
- ERN1 (Serine/threonine-protein kinase/endoribonuclease IRE1) up-regulates the activity of ERN1 by phosphorylation at Tyr628 (EHPNVIRyFCTEKDR).
  Evidence (PMID 25968568; in vitro): IRE1 transduces the unfolded protein response by splicing XBP1 through its C-terminal cytoplasmic kinase-RNase region. IRE1 autophosphorylation is coupled to RNase activity through formation of a back-to-back dimer, although the conservation of the underlying molecular mechanism is not clear from existing structures.
- MAP3K5 (Mitogen-activated protein kinase kinase kinase 5) up-regulates the activity of ERN1 by phosphorylation.
  Evidence (PMID 25249581; Homo sapiens): ASK1 may directly phosphorylate IRE1α at sites other than the IRE1α autophosphorylation site.
- E (Envelope small membrane protein, Severe acute respiratory syndrome-related coronavirus) down-regulates the activity of ERN1 (indirect).
  Evidence (PMID 22028656; Chlorocebus aethiops, Vero cell): SARS-CoV E protein down-regulated the signaling pathway inositol-requiring enzyme 1 (IRE-1) of the unfolded protein response, but not the PKR-like ER kinase (PERK) or activating transcription factor 6 (ATF-6) pathways, and reduced cell apoptosis.
- PDIA6 (Protein disulfide-isomerase A6) down-regulates the activity of ERN1.
  Evidence (PMID 24508390; Mus musculus, NIH-3T3 cell): A resident ER protein disulfide isomerase, PDIA6, limits the duration of IRE1α activity by direct binding to cysteine148 in the luminal domain of the sensor,
- HSPA5 (Endoplasmic reticulum chaperone BiP) down-regulates the activity of ERN1 by binding.
  Evidence (PMID 31226023; Homo sapiens): Besides being activated like PERK via dissociation of GRP78, IRE1 is also activated by direct binding of the unfolded protein to its N-terminal luminal domain
- P4HB (Protein disulfide-isomerase) down-regulates the activity of ERN1 by binding.
  Evidence (PMID 32149426): The secretory pathway kinase Fam20C phosphorylates Ser357 of PDI and responds rapidly to various ER stressors. Phosphorylation of Ser357 induces an open conformation of PDI and turns it from a "foldase" into a "holdase", which is critical for preventing protein misfolding in the ER. Phosphorylated PDI also binds to the lumenal domain of IRE1α, a major UPR signal transducer, and attenuates excessive IRE1α activity.
- MARCHF5 (E3 ubiquitin-protein ligase MARCHF5) down-regulates the activity of ERN1 by ubiquitination at Lys481 (LQHQQFQkELEKIQL).
  Evidence (PMID 31368599; Homo sapiens): MITOL promotes K63-linked chain ubiquitination of IRE1α at lysine 481 (K481), thereby preventing hyper-oligomerization of IRE1α and regulated IRE1α-dependent decay (RIDD).